MNXR167249: reaction in the MetaNetX namespace

Reaction: (5Z,8Z,11Z,14Z,17Z)-eicosapentaenoyl-CoA (MNXM1105681) + a 1-acyl-sn-glycero-3-phospho-(1D-myo-inositol) (MNXM1370030) = a 1-acyl-2-(5Z,8Z,11Z,14Z,17Z-eicosapentaenoyl)-sn-glycero-3-phospho-(1D-myo-inositol) (MNXM146779) + CoA (MNXM727276)
Not balanced or not checked.
Compounds:
- (5Z,8Z,11Z,14Z,17Z)-eicosapentaenoyl-CoA (MNXM1105681; chebi:73862), C41H60N7O17P3S, charge -4, SMILES CC/C=C\C/C=C\C/C=C\C/C=C\C/C=C\CCCC(=O)SCCNC(=O)CCNC(=O)[C@H](O)C(C)(C)COP(=O)([O-])OP(=O)([O-])OC[C@H]1O[C@@H](N2C=NC3=C2N=CN=C3N)[C@H](O)[C@@H]1OP(=O)([O-])[O-]
- a 1-acyl-sn-glycero-3-phospho-(1D-myo-inositol) (MNXM1370030; chebi:64771), C10H17O12P*, charge -1, SMILES [*]C(=O)OC[C@@H](O)COP(=O)([O-])O[C@@H]1[C@H](O)[C@H](O)[C@@H](O)[C@H](O)[C@H]1O
- a 1-acyl-2-(5Z,8Z,11Z,14Z,17Z-eicosapentaenoyl)-sn-glycero-3-phospho-(1D-myo-inositol) (MNXM146779; chebi:74335), C30H45O13P*, charge -1, SMILES [*]C(=O)OC[C@H](COP(=O)([O-])O[C@@H]1[C@H](O)[C@H](O)[C@@H](O)[C@H](O)[C@H]1O)OC(=O)CCC/C=C\C/C=C\C/C=C\C/C=C\C/C=C\CC
- CoA (MNXM727276; chebi:57287), C21H32N7O16P3S, charge -4, SMILES CC(C)(COP(=O)([O-])OP(=O)([O-])OC[C@H]1O[C@@H](N2C=NC3=C2N=CN=C3N)[C@H](O)[C@@H]1OP(=O)([O-])[O-])[C@@H](O)C(=O)NCCC(=O)NCCS

The same reaction in each source database:
- Rhea 37011: a 1-acyl-sn-glycero-3-phospho-(1D-myo-inositol) + (5Z,8Z,11Z,14Z,17Z)-eicosapentaenoyl-CoA = a 1-acyl-2-(5Z,8Z,11Z,14Z,17Z-eicosapentaenoyl)-sn-glycero-3-phospho-(1D-myo-inositol) + CoA
